copper transport I

Organisms with evidence: Glycine max
Source: PlantCyc 17.0

Identifier: PWY-6135
Pathway class: Transport
References: PMID 12782727, 17169574

Summary:
A number of biological processes in living organisims require copper as a cofactor for enzymatic reactions. The reactions in plants include redox and photosynthetic electron transfer. Copper like any other metal in excess is toxic and the plants have evolved a complex homeostasis network of trafficking metal throughout the plant. Membrane transport proteins play an important part in copper transport, and they belong to the P1b-ATPases as called CPx-ATPases [PMID 17169574]. Cu transport system in chloroplasts provides cofactor for the stromal enzyme Cu/Zn superoxide dismutase (Cu/ZnSOD) and for the thylakoid membrane plactocyanin which is part fo teh Photosystem I [PMID 12782727].

Reactions in order:
1. Cu2+ [in] + ATP [in] + H2O [in] => Cu2+ [out] + ADP [in] + phosphate [in] + H+ [in] (EC 7.2.2.9; TRANS-RXN-178)
   enzyme: Cu-ATPase [Arabidopsis thaliana], encoded by HMA1; evidence: PMID 16282320. Note: A metal transporting P1b-type ATPases family called HMA1 was identified using a proteomic approach on chloroplast envelopes from Arabidopsis leaves. A reverse transcription was performed on mRNA from leaves. The cDNA was expressed in yeast. The expression was in mainly in green tissues and it was localized to the chloroplast envelope
   enzyme: copper-transporting ATPase [Arabidopsis thaliana], encoded by HMA5; evidence: PMID 18701674. Note: A cDNA clone was isolated from Araidopsis by (RT) PCR and was shown to encode a protein of 995 amino acids. This was called HMA5 and has all the mian signatures of P-type ATPases with 8 transmembrane domains, two amino terminal metal-binding domains and a ion transduction motif. This protein is mainly expressed in roots and flowers
   enzyme: copper-transporting ATPase [Arabidopsis thaliana], encoded by AT4G33520; located in chloroplast membrane; evidence: PMID 9188794, 12782727, 15772282. Note: Copper is an essential nutrient for electron transport processes, but also very toxic when present in excess, necessitating precise delivery systems. The chloroplast is a major sink for Cu in plants because Cu is an important cofactor for the photosynthetic electron transport. Plastocyanin, a blue copper protein that is one of the most abundant proteins in the thylakoid lumen, catalyzes electron transfer between the cytochrome b6f complex and photosystem I. A cDNA clone was isolated from Arabidopsis thaliana and found to encode a metal transporting P type ATPase. The gene was named PAA1 (P-type ATPase of Arabidopsis), and was the first metal transporting ATPase isolated and characterized from higher plants. In subsequent work the protein was found to be a critical component of a Cu transport system in chloroplasts. The exact nature of the protein was understood after a related protein,PAA2, has also been characterized. Although both PAA1 and PAA2 are localized in the chloroplast, they are found in different sub-cellular locations and work in tandem. PAA1 is located in the chloroplast membrane and transport Cu2+ from the cytoplasm into the chloroplast stroma, while PAA2 is located in the thylakoid membranes and transports the copper from the stroma into the thylakoid.
   enzyme: Cu transporting P-type ATPase [Arabidopsis thaliana], encoded by PAA2; evidence: PMID 15772282. Note: Copper is an essential nutrient for electron transport processes, but also very toxic when present in excess, necessitating precise delivery systems. The chloroplast is a major sink for Cu in plants because Cu is an important cofactor for the photosynthetic electron transport. Plastocyanin, a blue copper protein that is one of the most abundant proteins in the thylakoid lumen, catalyzes electron transfer between the cytochrome b6f complex and photosystem I. A mutant allele PAA2 was isolated from Arabidopsis thaliana and found to encode a copper transporting P-type ATPase. The amino acid sequence is very similar to the PAA1 protein. Although both PAA1 and PAA2 are localized in the chloroplast, they are found in different sub-cellular locations and work in tandem. PAA1 is located in the chloroplast membrane and transport Cu2+ from the cytoplasm into the chloroplast stroma, while PAA2 is located in the thylakoid membranes and transports the copper from the stroma into the thylakoid.
   enzyme: copper P1B-ATPase [Glycine max], encoded by HMA8; evidence: PMID 17169574. Note: A protein was identified in chloroplast and thylakoid membrane preparations isolated from soybean cell suspensions. It was found to be a homologue to cyanobacterial PacS and At HMA8 transporters. Antibodies were used to identify the subcellular localization of this to protein to chloroplast organelle. this protein was called GmHMA8 transporter and was involved in copper transport

Genes (5): HMA1, HMA5, AT4G33520, PAA2, HMA8
